Reaction: GDP-L-fucose + Galactosylgloboside <=> GDP + Globo-H
KEGG reaction R05968

Equation
GDP-L-fucose + Galactosylgloboside <=> GDP + Globo-H

Pathways
- Glycosphingolipid biosynthesis - globo and isoglobo series (map00603)
- Metabolic pathways (map01100)

Enzymes
- type 1 galactoside alpha-(1,2)-fucosyltransferase (EC 2.4.1.69)

Orthologs
- galactoside 2-L-fucosyltransferase 1/2 (FUT1_2, K00718): human FUT1, FUT2
